RTL1 (Homo sapiens): relations recorded in Comparative Toxicogenomics Database

RTL1 is affected by N(alpha)-methyl-L-tryptophan [PMID 31054353]; alpha phellandrene [PMID 25075043]; benzo[a]pyrene [PMID 27901495]; ethylparaben [PMID 37690743]; phenobarbital [PMID 28541575]; valproic acid [PMID 29154799].